Desmosterol + Acceptor <=> 7-Dehydrodesmosterol + Reduced acceptor
KEGG reaction R03724

Equation:
Desmosterol + Acceptor <=> 7-Dehydrodesmosterol + Reduced acceptor

Compounds:
- Acceptor (C00028)
- Reduced acceptor (C00030)
- Desmosterol (C01802, C27H44O)
- 7-Dehydrodesmosterol (C05107, C27H42O)

Substrate-product pairs:
- Desmosterol / 7-Dehydrodesmosterol (RC00138)

Pathways:
- Steroid biosynthesis (map00100)
- Metabolic pathways (map01100)

Comment:
- incomplate reaction
